Curated chemical-gene interactions, Comparative Toxicogenomics Database
Organism: Mus musculus

Effects on cell and tissue processes:
- the compound inhibits the reaction [[Arsenic results in increased reactive oxygen species metabolic process] which results in increased abundance of Reactive Oxygen Species], in Hepatocytes, Cells, Cultured, Intracellular Space (PMID 36117518)
- the compound inhibits the reaction [Lipopolysaccharides results in increased reactive oxygen species metabolic process], in Macrophages, Cell Line (PMID 24412305)

Compound: diphenyliodonium (MeSH C031291)
